Regulated operon: ywrD
Species: Bacillus subtilis 168
Database: DBTBS 4.1

Genes
Genes Synonyms Direction Genome position Function COG ID
ywrD
- 3719134..3720711 COG0405E

Operon evidence: Northern blotting (2.0 kb transcript); upstream and downstream genes are on the opposite strand
Reference: Yoshida K, et al. (2003)
Comments: This terminator is located after the downstream gene ywrE, which is transcribed in the opposite direction.

Promoters

Binding factor Regulation Location Absolute position Binding seq.(cis-element) Experimental evidence
TnrA Positive ND 3720778..3720794 CGTCAGTTTTTCTGCCG Yoshida K, et al. (2003): AR HM GS

Terminator

Terminator sequence Absolute position Position from stop codon Free energy [kcal/mol] Downstream of
TAAAAGAACACCCCGAGCTTGCTCTGGGTGTTCTTTTTTTTGATATTT
     >>>>>>>>>>>>    <<<<<<<<<<<<
3718710..3718737
397..424
-19.5
ywrD
